Candidate Homo sapiens genes, from OCR of the figure and alias matching: MBOAT4, NUTM1, VIT, TUBB4A, INS

Caption: Synthesis of sleep-related hormones from dietary factors. Dietary tryptophan is degraded via two parallel pathways: the kynurenine pathway and the serotonin pathway. Only 1–2% of dietary tryptophan is converted to serotonin in the brain. Tryptophan competes in active transport with LNAAs, while carbohydrates may increase tryptophan concentrations by stimulating insulin-mediated amino acid uptake in muscles. Consumption of α-LA increases tryptophan uptake in the brain. Vitamins B5 and B6 and Mg act as cofactors in the synthesis of serotonin and melatonin. Finally, melatonin in blood circulation is metabolized and secreted in the urine in the form of 6-sulfatoxymelatonin. Abbreviations: α-LA, alpha-lactalbumin; CHO, carbohydrates; Ins, insulin; LNAAs, large neutral amino acids; Mg, magnesium; Vit, vitamin. Green circles signify positive effect; red circles represent inhibiting effect; orange circles represent cofactors.
Paper: Sleep and Diet: Mounting Evidence of a Cyclical Relationship. Faris M. Zuraikat, et al. Annu Rev Nutr. ;41:309-332. PMC8511346, F2
Pathway figure: Sleep and Diet: Mounting Evidence of a Cyclical Relationship
